glucan endo-1,2-beta-glucosidase
EC 3.2.1.71
Class: Hydrolases > Glycosylases > Glycosidases, i.e. enzymes that hydrolyse O- and S-glycosyl compounds
Systematic name: 2-beta-D-glucan glucanohydrolase
Also called: endo-1,2-beta-glucanase; beta-D-1,2-glucanase; endo-(1->2)-beta-D-glucanase; 1,2-beta-D-glucan glucanohydrolase

Reaction
* Random hydrolysis of (1->2)-glucosidic linkages in (1->2)-beta-D-glucans

History
* EC 3.2.1.71 created 1972

References
* REESE ET et al. beta-D-1, 2-Glucanases in fungi. Can J Microbiol 7:309-17 (1961) PMID:13740314
